Organism: Homo sapiens

Regulation collected from pathway and interaction resources:
- ATM (Serine-protein kinase ATM) activates [this gene product] [NCI-PID, REACH, Reactome, SIGNOR, Sparser, Wang, iPTMnet; PMID 15448695, 15865933, 23559008, 29857553]
- E2F4 (Transcription factor E2F4) regulates transcription of [this gene product] [HTRIdb; PMID 17531812]
- Phosphorylation at Ser203 by ATM [NCI-PID, REACH, Reactome, SIGNOR, Sparser; PMID 15448695, 15865933, 23559008, 29857553]
- Binding partners, no direction known: CAMK2D [HuRI, IntAct; PMID 25416956, 31515488]

Intercellular roles and location: intracellular

Target: TTC5
Identifier: Q8N0Z6
Protein name: Tetratricopeptide repeat protein 5